7-cyano-7-deazaguanine biosynthesis in Verminephrobacter eiseniae (strain EF01-2)

Class: Purine metabolism

Member: 7-cyano-7-deazaguanine synthase, gene queC (Veis_4986), UniProt A1WSR5, EC 6.3.4.20
  7-carboxy-7-carbaguanine + NH4(+) + 2 ATP => 7-cyano-7-carbaguanine + 2 AMP + 2 diphosphate + 2 H(+) [RHEA:27982]
  7-carboxy-7-carbaguanine + ATP + H(+) => 7-carboxyadenylyl-7-carbaguanine + diphosphate [RHEA:85175]
  7-carboxyadenylyl-7-carbaguanine + NH4(+) => 7-amido-7-carbaguanine + AMP + 2 H(+) [RHEA:85179]
  7-amido-7-carbaguanine + ATP => 7-iminomethyladenylyl-7-carbaguanine + diphosphate [RHEA:85183]
  7-iminomethyladenylyl-7-carbaguanine => 7-cyano-7-carbaguanine + AMP + H(+) [RHEA:85187]
  Cofactors: Zn(2+)
  Evidence for the pathway: by sequence model
